Relations of Homo sapiens KLK5 in Comparative Toxicogenomics Database, through Pathway Commons

KLK5 is affected by 4,4'-sulfonyldiphenol [PMID 33476716]; Lactic Acid [PMID 30851411]; Nicotine [PMID 23825647]; Zinc deficiency [PMID 16517595]; benzo[a]pyrene [PMID 27901495]; bisphenol A [PMID 31601247]; calcitriol [PMID 26485663]; citric acid [PMID 16517595]; copper(II) sulfate [PMID 19549813]; diazinon [PMID 22964155]; fulvestrant [PMID 31601247]; pentanal [PMID 26079696]; triclosan [PMID 30510588]; valproic acid [PMID 29154799].